Pathway figure: Host Modulation and Treatment of Periodontal Disease
Paper: Host Modulation and Treatment of Periodontal Disease. M.G. Balta, et al. J Dent Res. 2021 Jul;100(8):798-809. PMC8261853, F2
Automatic matches of the figure's words to Homo sapiens gene names (unchecked): JAK1, TNF, IL6R, CD4, GSK3B, CTNNB1, RORC

Caption: Cellular targets of host modulation agents in periodontitis. Conventional synthetic and biological disease-modifying antirheumatic drugs (DMARDs) are currently being prescribed for the treatment of rheumatoid arthritis. Biological DMARDs inhibit the expression of key proinflammatory markers in periodontitis, such as IL-17 and IL-6, and suppress the proliferation of CD4+ T cells. Rituximab is a monoclonal antibody targeting CD20 that results in the depletion of B cells. Bisphosphonates disrupt osteoclastic activity, inhibit bone degradation, and promote osteoblastic activity. Omega-3 (n-3) polyunsaturated fatty acids (PUFAs) regulate fatty acid metabolites of inflammatory cells, suppress proinflammatory gene expression by inhibiting proinflammatory pathways, and decrease the production of inflammatory mediators. n-3 PUFAs are the substrates for the generation of specialized proresolving lipid mediators (SPMs), including resolvins, maresins, and protectins, which orchestrate the active resolution of inflammation. Statins exert their anti-inflammatory and bone-preserving actions by modulating the ERK, MAPK, PI3-Akt, and NF-κB pathways. They also induce the upregulation of SPMs, namely 15-epi-LXA4 and 13-series resolvins, via the LOX-5 and COX-2 enzymatic pathways, respectively, especially when combined with aspirin. Complement inhibitors such as Cp40 suppress osteoclastogenesis and bone loss and decrease IL-17 and the RANKL/OPG ratio in nonhuman primates. Probiotics reduce the production of proinflammatory cytokines by inhibiting the NF-kB pathway and promote the accumulation of Tregs by inhibiting histone deacetylases. SPMs downregulate cytokines/chemokines and promote bone regeneration. D-resolvins antagonize IL-17, induce the expression of the endothelial anti-inflammatory marker Del-1 through the GSK-3b-C/EBPb pathway, and decrease CD4+ cells. SPMs restore viability, proliferation, and migration of human PDLSCs and enhance differentiation of cementoblasts/osteoblasts. IL, interleukin; PDLSC, periodontal ligament stem cell.
